Feedback mechanisms regulating adult midgut homeostasis and regeneration in Drosophila
Intestinal stem cells in the adult Drosophila midgut. Huaqi Jiang, et al. Exp Cell Res. 2011 Nov 15;317(19):2780-2788. PMC6141237, F2

Feedback mechanisms regulating adult midgut homeostasis and regeneration in Drosophila. Mature midgut cell loss (such as EC losses caused by pathogenic infection) trigger the activation of the JNK pathway and inactivation of the Hpo pathway in the ECs, both of which are able to induce the expression of mitogenic cytokines (Upds) and growth factors (fly EGFs) in the damaged midgut. Upd cytokines and fly EGFs (spi, krn, vn) activate the Jak/Stat and EGFR/Ras/MapK pathways respectively in the progenitor cells, where these stimuli function synergistically to promote ISC division. In addition, the Jak/Stat signaling also promotes EB differentiation. Thus, in response to damage, the ISCs rapidly generate new midgut cells to maintain epithelial homeostasis.

Automatic matches of the figure's words to Drosophila melanogaster gene names (unchecked): ec, ee, hpo, eb, ras, Raf, Bm
